Causal activity model. Organism: Mus musculus.

1. activity of Fkrp [PMID 21224063]
   is causally upstream of or within step 2 (glycoprotein biosynthetic process) [PMID 21224063]

2. glycoprotein biosynthetic process

3. activity of Fkrp [PMID 21224063]
   is causally upstream of or within connective tissue development [PMID 21224063]

4. activity of Fkrp [PMID 21224063]
   is causally upstream of or within muscle structure development [PMID 21224063]

5. laminin binding, enabled by Fkrp [PMID 21224063]

Gene products: Fkrp

Model: Fkrp mouse PMID:21224063